NPM1 (nucleophosmin (nucleolar phosphoprotein B23, numatrin))
Signalling relations curated in SPIKE. Organism: Homo sapiens.

- Member of: ARF-NPM (complex)
- Upstream: MYC activates (+) NPM1 by transcription regulation. MYC putative target genes [Zeller 2006, PMID 17093053]
- Upstream: PADI4 activates (+) NPM1. The mechamism involved citrullination of arginine 197 residue of NPM1 [Tanikawa 2009, PMID 19843866]
- Downstream: NPM1 inhibits (-) CDKN2A by physical interaction. ARF !! The overexpression of NPM stabilizes ARF,but  it can antagonize p53 induction; conversely, the knockdown of NPM, although accelerating ARF turnover, seems to increase the association of ARF with MDM2 [Kuo 2004, PMID 15289458] [Sherr 2006, PMID 16915296]
- Downstream: NPM1 activates (+) CDKN2A by physical interaction. ARF !! NPM stabilizes ARF against turnover by the proteosomme. [Sherr 2006, PMID 16915296]
- Interacts with: HABP4 [PMID 19523114]; MAP4K4 [PMID 14743216]; LYAR (IP) [PMID 17353931]; NUCLEOLIN (IP) [PMID 16189514]; HDAC1 (IP) [PMID 17318229]; SRSF1 (IP) [PMID 16376875]; NCOA6 (Y2H) [PMID 10866662]; MAP3K14 (IP) [PMID 14743216]; TP53 [PMID 16376884]; TRAF6 (IP) [PMID 17353931]; TFAP2A (IP) [PMID 17318229]; PA2G4 [PMID 15064750]; SUMO2 [PMID 18259216]; HLA-B (IP) [PMID 17353931]; PTBP1 (IP) [PMID 16376875]; SENP3 [PMID 18259216]; RELA (IP) [PMID 14743216]; ALG1 [PMID 12039952]; CNBP (IP) [PMID 17353931]; EIF2AK2 [PMID 16957780]; YWHAZ [PMID 15161933]; PINX1 (IP) [PMID 17353931]; UBC [PMID 18259216]; USF2 (IP) [PMID 17353931]; HDAC2 (IP) [PMID 17318229]
- Interacts with: IKBKE (IP) [PMID 17353931]; CDKN2A (IP) [PMID 16957780]